graphene oxide
Sus scrofa, Comparative Toxicogenomics Database, MeSH C000628730

Graphene oxide results in decreased expression of mRNA:
- AAMDC, ACO1, ALOX12, ANKRD24, ANKRD37, ANXA4, APIP, ARHGAP24, ARHGEF18, ATF7IP2, ATOX1, ATP5IF1, ATP5ME, ATP5MF, ATP5MK, BCAM, BCAS1, BCAS3, BCO1, BMP7, BNIP5, C1R, C3, CAMK2A, CASKIN1, CBR4, CCDC152, CCL20, CCN3, CD164L2, CD82, CDKN1C, CEBPD, CELA2A, CFAP44, CFB, CIDEA, CITED4, COQ8A, COX17, COX5B, COX6C, COX7A1, COX7A2, COX7C, COXFA4L3, CPNE6, CSDC2, CXCL14, CXCL2, CYP3A22, DCDC2, DEPTOR, DES, DHRS3, DLG2, DNAJC12, EEA1, EFCAB12, EFNA3, ELF3, ENPP6, ERP27, FAM110B, FAM162A, FGR, FOXO6, FRK, FXYD3, GLRX, GNG5, GPX1, GPX3, GSTA1, H2AJ, H2BC15, H2BC18, H2BC19, H2BC20, H3C6, HCFC1R1, HMGN3, HOPX, HSD17B2, ID1, ID2, ID3, IFI44, IFIT1, IL19, IL22RA1, INPP5D, INSRR, IRF9, IVL, JUNB, KCNJ16, KDM4B, KLF15, LY6D, LYRM1, MAP2K6, MAP3K13, MEIS2, MEST, METRNL, MGAT3, MICOS10, MISP, MKRN2OS, MMP7, MORN2, MRPL34, MT1A, MT-2B, MTUS1, MUC1, MYZAP, NDRG1, NDUFA1, NDUFAF2, NDUFB1, NDUFB2, NDUFB3, NRAP, NRGN, NRP1, NRTN, NTRK1, NUDT16, OPRL1, P2RY6, PCK1, PCTP, PDCD1, PDCD4, PDE6C, PDZK1IP1, PET100, PFDN6, PLAT, PLPP3, PMEL, PNCK, PNRC2, POLI, POLR1H, PPP1R1B, PPP4R4, PRIMA1 (PMID 39265697)
- PRSS16, PRXL2B, PTPRU, RAB20, RAB40B, RAB9A, RAPGEFL1, RASSF10, REM2, RGCC, RGS14, RGS2, RGS4, RIGI, RND1, RNF39, ROM1, ROMO1, RPL12, RPL13A, RPL22, RPL22L1, RPL23A, RPL24, RPL26, RPL30, RPL31, RPL34, RPL35, RPL35A, RPL36A, RPL36AL, RPL37, RPL37A, RPL38, RPL39, RPL9, RPLP1, RPLP2, RPS15A, RPS16, RPS17, RPS20, RPS21, RPS23, RPS24, RPS25, RPS26, RPS27, RPS28, RPS29, RUNX3, S100A2, S100A5, SAA3, SAL1, SBSPON, SCG2, SCIN, SCNN1G, SDC4, SELENBP1, SELENOH, SEPTIN3, SERPINE1, SLC25A30, SLC2A11, SLC3A1, SLC6A12, SLIRP, SMAD6, SMIM1, SMTNL2, SNAI3, SNCB, SOCS3, SOD3, SOST, SPEF1, SPI1, SRCIN1, SSPO, STARD6, STAT4, TAT, TCEANC, TCTA, TFF1, TFR2, TGFBR3, TGM3, TLE2, TLR3, TMA7, TOMM7, TREH, TRIM46, TSPAN1, TSTD1, TXNDC17, UBA52, UBL5, UPK3BL2, UQCR11, UQCRH, VMO1, VPS37D, WFDC1, ZAN, ZNF213, ZNF395, ZNF674 (PMID 39265697)

Graphene oxide results in increased expression of mRNA:
- ADAMTS6, ADM2, ANO1, ANXA8, AOX1, AQP1, ARMC6, BCL2L15, CALM1, CCL2, CD151, CDH2, CES3, CLCF1, CLDN9, COL12A1, COL5A1, COL5A3, CORIN, CREB3L1, CSF1, CSF2, CTH, CTXN1, CXCL8, DCLK1, DGKA, DIRAS3, EHD3, EMB, EMP3, ESM1, F2, FAM171B, FDPS, FERMT1, FGF2, FGF21, FHOD1, FLNC, FLRT2, GCLC, GOLGA7B, GPCPD1, GRB10, GREM1, HRH1, IL11, IL12A, IL17RA, IL6, INHBA, INPP5A, ITGAV, KITLG, KLHL29, KRT6A, KRT80, LAMA3, LIPG, LMCD1, LY6G6C, MAD1L1, MFSD2A, MICAL1, MLKL, MLLT11, MMP13, MSC, MSN, MYL9, NOX4, NRP2, NTN4, ODAPH, OSGIN1, PCLO, PCOLCE2, PLAU, PLEK2, PLEKHG1, PLK3, PLXNA3, PMEPA1, PTGS1, PTHLH, PVR, RAI14, RASGRP1, RXFP4, SEMA7A, SERPINB2, SERPINE2, SLC12A4, SLC3A2, SLC4A3, SLC6A17, SMAD7, SMPD1, SMPDL3B, SRPX2, TLE1, TNC, TRIB3, TSC22D1, TUBB3, VIM, WARS1 (PMID 39265697)

Graphene oxide results in decreased expression of protein:
- BCL2, COX5B, NDUFB1 (PMID 39265697)

Graphene oxide results in increased expression of protein:
- BAX (PMID 39265697)

Graphene oxide results in increased cleavage of protein:
- CASP3 (PMID 39265697)

Effects on cell and tissue processes:
- graphene oxide results in increased positive regulation of apoptotic process, in Lung, Pulmonary Alveoli, Macrophages, Alveolar, Cell Line (PMID 39265697)
- graphene oxide results in increased positive regulation of reactive oxygen species biosynthetic process, in Lung, Pulmonary Alveoli, Macrophages, Alveolar, Cell Line (PMID 39265697)
